UMP biosynthesis via de novo pathway in Agathobacter rectalis (strain ATCC 33656 / DSM 3377 / JCM 17463 / KCTC 5835 / VPI 0990) (Eubacterium rectale)

Class: Pyrimidine metabolism

Sub-pathway: (S)-dihydroorotate from bicarbonate
Step 1 of 3: Carbamoyl phosphate synthase large chain, gene carB (EUBREC_0732), UniProt C4ZEK2, EC 6.3.4.16, 6.3.5.5
  hydrogencarbonate + L-glutamine + 2 ATP + H2O = carbamoyl phosphate + L-glutamate + 2 ADP + phosphate + 2 H(+) [RHEA:18633]
  hydrogencarbonate + NH4(+) + 2 ATP = carbamoyl phosphate + 2 ADP + phosphate + 2 H(+) [RHEA:18029]
  Cofactors: Mg(2+), Mn(2+)
  Function: Large subunit of the glutamine-dependent carbamoyl phosphate synthetase (CPSase). CPSase catalyzes the formation of carbamoyl phosphate from the ammonia moiety of glutamine, carbonate, and phosphate donated by ATP, constituting the first step of 2 biosynthetic pathways, one leading to arginine and/or urea and the other to pyrimidine nucleotides. The large subunit (synthetase) binds the substrates ammonia (free or transferred from glutamine from the small subunit), hydrogencarbonate and ATP and carries out an ATP-coupled ligase reaction, activating hydrogencarbonate by forming carboxy phosphate which reacts with ammonia to form carbamoyl phosphate.
  Evidence for the pathway: by sequence model

Sub-pathway: UMP from orotate
Step 1 of 2: Orotate phosphoribosyltransferase, gene pyrE (EUBREC_2468), UniProt C4ZF78, EC 2.4.2.10
  orotidine 5'-phosphate + diphosphate = orotate + 5-phospho-alpha-D-ribose 1-diphosphate [RHEA:10380]
  Cofactors: Mg(2+)
  Evidence for the pathway: by sequence model
